A compound

Properties
- Formula: C11H15N6O8P
- Exact mass: 390.0689
- Mol weight: 390.25

Reactions
- Carbamoyl phosphate + ATP + H2O <=> Diphosphate + this compound + Orthophosphate (R10541, EC 6.1.2.2)
- this compound + Tobramycin <=> AMP + Nebramycin 5' (R10543, EC 6.1.2.2)
- this compound + Kanamycin A <=> AMP + 6''-O-Carbamoylkanamycin A (R10544, EC 6.1.2.2)

Name of this compound: O-Carbamoyladenylate
KEGG compound C20684

Cross-references
- PubChem: 172232404
- PDB-CCD: CA0[PDBj]
